A human signalling or metabolic network element (an asterisk marks a variant)

Definition:
PDGF -> PDGFR -> GRB2 -> SOS -> RAS -> RAF -> MEK -> ERK

Steps:
(1) PDGF (PDGFA, PDGFB) activates PDGFR (PDGFRA, PDGFRB).
(2) PDGFR activates GRB2.
(3) GRB2 activates SOS (SOS1, SOS2).
(4) SOS activates RAS (HRAS, KRAS, NRAS).
(5) RAS activates RAF (ARAF, BRAF, RAF1).
(6) RAF activates MEK (MAP2K1, MAP2K2).
(7) MEK activates ERK (MAPK1, MAPK3).

Genes:
- PDGFA; platelet derived growth factor subunit A (GeneID 5154)
- PDGFB; platelet derived growth factor subunit B (GeneID 5155)
- PDGFRA; platelet derived growth factor receptor alpha (GeneID 5156)
- PDGFRB; platelet derived growth factor receptor beta (GeneID 5159)
- GRB2; growth factor receptor bound protein 2 (GeneID 2885)
- SOS1; SOS Ras/Rac guanine nucleotide exchange factor 1 (GeneID 6654)
- SOS2; SOS Ras/Rho guanine nucleotide exchange factor 2 (GeneID 6655)
- HRAS; HRas proto-oncogene, GTPase (GeneID 3265)
- KRAS; KRAS proto-oncogene, GTPase (GeneID 3845)
- NRAS; NRAS proto-oncogene, GTPase (GeneID 4893)
- ARAF; A-Raf proto-oncogene, serine/threonine kinase (GeneID 369)
- BRAF; B-Raf proto-oncogene, serine/threonine kinase (GeneID 673)
- RAF1; Raf-1 proto-oncogene, serine/threonine kinase (GeneID 5894)
- MAP2K1; mitogen-activated protein kinase kinase 1 (GeneID 5604)
- MAP2K2; mitogen-activated protein kinase kinase 2 (GeneID 5605)
- MAPK1; mitogen-activated protein kinase 1 (GeneID 5594)
- MAPK3; mitogen-activated protein kinase 3 (GeneID 5595)

This network is PDGF-PDGFR-RAS-ERK signaling pathway.
KEGG network element N00015, Homo sapiens
Type: Reference

Network maps:
- Glioma (nt06273)
- ERK signaling (cancer) (nt06210)
- Human papillomavirus (HPV) (nt06166)

Pathways:
- MAPK signaling pathway (hsa04010)

References:
- Molina JR and Adjei AA. The Ras/Raf/MAPK pathway. J Thorac Oncol 1:7-9 (2006) doi:10.1016/S1556-0864(15)31506-9
- Dibb NJ et al. Switching on kinases: oncogenic activation of BRAF and the PDGFR family. Nat Rev Cancer 4:718-27 (2004) doi:10.1038/nrc1434
